Polystyrenes
Diaphanosoma celebensis, Comparative Toxicogenomics Database, MeSH D011137

Effects on cell and tissue processes:
- Polystyrenes results in decreased hatching, in Body Regions (PMID 36087704)
- Polystyrenes affects nuclear receptor activity, in Tissues (PMID 36087704)
- [Polystyrenes affects nuclear receptor activity] which affects the susceptibility to Ecdysteroids, in Tissues (PMID 36087704)
- [Polystyrenes affects nuclear receptor activity] which affects the susceptibility to Juvenile Hormones, in Tissues (PMID 36087704)
- Polystyrenes results in increased positive regulation of brood size (PMID 36087704)
